Reaction: O2 + 2-Oxoglutarate + 3-N-Morpholinopropanesulfonic acid <-> CO2 + Succinate + Sulfite + 3-N-Morpholinopropanal (SABIO-RK)
MetaNetX Reaction: MNXR132750

Escherichia coli: taurine dioxygenase (EC 1.14.11.17), tauD (P37610). Source: Steady-State and Transient Kinetic Analyses of Taurine/alpha-Ketoglutarate Dioxygenase: Effects of Oxygen Concentration, Altenative Sulfonates, and Active-Site Variants on the Fe(IV)-oxo Intermediate (PMID 15751960).
  - 3-N-Morpholinopropanesulfonic acid + O2 + 2-Oxoglutarate => 3-N-Morpholinopropanal + CO2 + Sulfite + Succinate; rate law Michaelis-Menten; pH 6.9, 30 °C; concentration(2-Oxoglutarate) 0.002 M, kinact 0.0026 ± 0.001 s^-1, kcat 0.95 ± 0.03 s^-1, concentration(unknown compound) 0.00055 M, Km(3-N-Morpholinopropanesulfonic acid) 0.0003 ± 9e-05 M
  - O2 + 3-N-Morpholinopropanesulfonic acid + 2-Oxoglutarate => Succinate + CO2 + Sulfite + 3-N-Morpholinopropanal
  - 3-N-Morpholinopropanesulfonic acid + 2-Oxoglutarate + O2 => Succinate + Sulfite + 3-N-Morpholinopropanal + CO2
  - O2 + 3-N-Morpholinopropanesulfonic acid + 2-Oxoglutarate => Sulfite + 3-N-Morpholinopropanal + CO2 + Succinate; rate law Michaelis-Menten; pH 8, 30 °C; kcat 1.7 ± 0.7 s^-1, concentration(unknown compound) 0.00055 M, concentration(2-Oxoglutarate) 0.002 M, kinact 0.0037 ± 0.0013 s^-1, Km(3-N-Morpholinopropanesulfonic acid) 0.00044 ± 0.00017 M
  - 3-N-Morpholinopropanesulfonic acid + 2-Oxoglutarate + O2 => CO2 + 3-N-Morpholinopropanal + Sulfite + Succinate; rate law Michaelis-Menten; pH 8, 30 °C; kinact 0.0052 ± 0.003 s^-1, kcat 1.83 ± 0.63 s^-1, concentration(unknown compound) 0.00055 M, concentration(2-Oxoglutarate) 0.002 M, Km(3-N-Morpholinopropanesulfonic acid) 0.00096 ± 0.00025 M
  - 2-Oxoglutarate + 3-N-Morpholinopropanesulfonic acid + O2 => Succinate + CO2 + 3-N-Morpholinopropanal + Sulfite; rate law Michaelis-Menten; pH 8, 30 °C; Km(3-N-Morpholinopropanesulfonic acid) 0.00048 ± 0.00014 M, kinact 0.004 ± 0.0017 s^-1, concentration(unknown compound) 0.00055 M, kcat 1.67 ± 0.22 s^-1, concentration(2-Oxoglutarate) 0.002 M